iEKO11_1354: Cysteine Metabolism
Organism: Escherichia coli KO11FL
14 reactions and 25 genes.

reaction | equation | compartment | EC | gene rule | PMID
CYSDDS: D-cysteine desulfhydrase | D-Cysteine + H2O → Hydrogen sulfide + Ammonium + Pyruvate | cytosol | 4.4.1.15 | EKO11_1855 | -
CYSS: Cysteine synthase | O-Acetyl-L-serine + Hydrogen sulfide → Acetate + L-Cysteine + H+ | cytosol | 2.5.1.47, 2.5.1.65 | EKO11_1314 or EKO11_1308 | -
CYSDS: Cysteine Desulfhydrase | L-Cysteine + H2O → Hydrogen sulfide + Ammonium + Pyruvate | cytosol | 4.4.1.28, 4.4.1.8, 4.4.1.1 | EKO11_4641 or EKO11_0707 | -
CYSSADS: L-cysteine sulfinic acid desulfurase | 3-Sulfino-L-alanine + 2 H+ → L-Alanine + Sulfur dioxide | cytosol | 4.1.1.12, 4.4.1.1 | EKO11_0958 | -
AMPTASECG: Alanyl aminopeptidase (cys-gly) | Cys Gly + H2O → L-Cysteine + Glycine | cytosol | 3.4.11.2, 3.4.13.18, 3.4.11.23, 3.4.11.1, 3.4.13.- | EKO11_3570 or EKO11_2898 or EKO11_4053 or EKO11_1210 | -
MCPST: 3-mercaptopyruvate sulfurtransferase | Hydrogen cyanide + Mercaptopyruvate → H+ + Pyruvate + Thiocyanate | cytosol | 2.8.1.2 | EKO11_1212 | -
SADT2: Sulfate adenyltransferase | ATP + GTP + H2O + Sulfate → Adenosine 5'-phosphosulfate + GDP + Phosphate + Diphosphate | cytosol | 2.7.7.4 | EKO11_1018 and EKO11_1017 | -
ADSK: Adenylyl-sulfate kinase | Adenosine 5'-phosphosulfate + ATP → ADP + H+ + 3'-Phosphoadenylyl sulfate | cytosol | 2.7.1.25 | EKO11_1019 | -
PAPSR2: Phosphoadenylyl-sulfate reductase (glutaredoxin) | Glutaredoxin (reduced) + 3'-Phosphoadenylyl sulfate → Glutaredoxin (oxidized) + 2 H+ + Adenosine 3',5'-bisphosphate + Sulfite | cytosol | 1.8.4.8 | (EKO11_1006 and EKO11_2987) or (EKO11_1006 and EKO11_2769) or (EKO11_1006 and EKO11_2120) or (EKO11_1006 and EKO11_0110) | -
BPNT: 3',5'-bisphosphate nucleotidase | H2O + Adenosine 3',5'-bisphosphate → AMP + Phosphate | cytosol | 3.1.3.7, 3.1.3.97 | EKO11_4094 | -
SULR: Sulfite reductase (NADPH2) | 5 H+ + 3 NADPH + Sulfite → 3 H2O + Hydrogen sulfide + 3 NADP+ | cytosol | 1.8.1.2 | EKO11_1005 and EKO11_1004 | -
PAPSR: Phosphoadenylyl-sulfate reductase (thioredoxin) | 3'-Phosphoadenylyl sulfate + Reduced thioredoxin → 2 H+ + Adenosine 3',5'-bisphosphate + Sulfite + Oxidized thioredoxin | cytosol | 1.8.4.8 | (EKO11_1006 and EKO11_1151) or (EKO11_1006 and EKO11_4576) | -
SERAT: Serine O-acetyltransferase | Acetyl-CoA + L-Serine ⇌ O-Acetyl-L-serine + CoA | cytosol | 2.3.1.30 | EKO11_0113 | -
SCYSSL: S-sulfo-L-cysteine sulfite lyase | 2 Reduced glutathione + S-Sulfo-L-cysteine → L-Cysteine + Oxidized glutathione + H+ + Sulfite | cytosol | - | - | -